Pyruvate (cpd00020) in ModelSEED biochemistry (part 1 of 2)

formula C3H3O3, charge -1, mass 87.0; SMILES CC(=O)C(=O)[O-]; InChIKey LCTONWCANYUPML-UHFFFAOYSA-M

Synonyms: 2-Oxopropanoate; 2-Oxopropanoic acid; 2-oxo-propionic acid; 2-oxopropanoate; 2-oxopropanoic acid; 2-oxopropanoic acid, ion(1-); BTS; Pyroracemic acid

KEGG C00022; MetaCyc PYRUVATE; ChEBI 15361; BiGG pyr

Formed in:
- Parapyruvate <=> 2 Pyruvate (rxn00004, EC 4.1.3.17)
- CO2 + 2-Hydroxyethyl-ThPP <=> Pyruvate + TPP + H+ (rxn00011, EC 1.2.4.1, 2.2.1.6)
- H2O + H+ + 2,3-Diaminopropionate <=> 2 NH3 + Pyruvate (rxn00144, EC 4.3.1.15)
- 2 Cytochrome c3+ + L-Lactate <=> Pyruvate + 2 Cytochrome c2+ (rxn00145, EC 1.1.2.3)
- 2 Cytochrome c3+ + D-Lactate <=> Pyruvate + 2 Cytochrome c2+ (rxn00146, EC 1.1.2.4)
- H2O + NAD + 2-Oxopropanal <=> NADH + Pyruvate + 2 H+ (rxn00149, EC 1.2.1.22, 1.2.1.23)
- H2O + NADP + 2-Oxopropanal <=> NADPH + Pyruvate + 2 H+ (rxn00150, EC 1.2.1.49)
- H2O + Phosphoenolpyruvate => Phosphate + Pyruvate (rxn00153, EC 3.1.3.60)
- Acetyl-CoA + Formate <=> CoA + Pyruvate (rxn00157, EC 2.3.1.54)
- H2O + H+ + O-Carbamoyl-L-serine => CO2 + 2 NH3 + Pyruvate (rxn00158, EC 4.3.1.13)
- NAD + L-Malate <=> NADH + CO2 + Pyruvate (rxn00159, EC 1.1.1.38, 1.1.1.39)
- NAD + D-Malate <=> NADH + CO2 + Pyruvate (rxn00160, EC 1.1.1.83)
- NADP + L-Malate <=> NADPH + CO2 + Pyruvate (rxn00161, EC 1.1.1.40)
- Oxaloacetate + H+ => CO2 + Pyruvate (rxn00162, EC 1.1.1.38, 1.1.1.40)
- H2O + H+ + 2-Butynedioic acid => CO2 + Pyruvate (rxn00163, EC 4.1.1.78)
- H+ + enol-Oxaloacetate => CO2 + Pyruvate (rxn00164, EC 4.1.1.-)
- L-Serine => NH3 + Pyruvate (rxn00165, EC 4.2.1.13, 4.3.1.17)
- D-Serine => NH3 + Pyruvate (rxn00166, EC 4.3.1.18)
- L-Citramalyl-CoA <=> Pyruvate + Acetyl-CoA (rxn00177, EC 4.1.3.24, 4.1.3.25)
- 2-Oxoglutarate + L-Alanine <=> Pyruvate + L-Glutamate (rxn00191, EC 2.6.1.2)
- H2O + Acetylpyruvate => Pyruvate + Acetate + H+ (rxn00233, EC 3.7.1.6)
- S-Citramalate <=> Pyruvate + Acetate (rxn00234, EC 4.1.3.22)
- 4-Carboxy-4-hydroxy-2-oxoadipate <=> Pyruvate + Oxaloacetate (rxn00255, EC 4.1.3.17)
- H2O + NAD + N-(Carboxymethyl)-D-alanine <=> NADH + Pyruvate + Glycine + H+ (rxn00271, EC 1.5.1.22)
- L-Alanine + Glyoxalate <=> Pyruvate + Glycine (rxn00272, EC 2.6.1.44)
- H2O + NAD + L-Alanine <=> NADH + NH3 + Pyruvate + H+ (rxn00278, EC 1.4.1.1)
- H2O + NAD + Alanopine <=> NADH + Pyruvate + L-Alanine + H+ (rxn00280, EC 1.5.1.17)
- Oxaloacetate + L-Alanine <=> Pyruvate + L-Aspartate (rxn00282, EC 2.6.1.12)
- Methylisocitrate <=> Pyruvate + Succinate (rxn00289, EC 4.1.3.30)
- H2O + NADP + Lysopine <=> NADPH + Pyruvate + L-Lysine + H+ (rxn00314, EC 1.5.1.16)
- 4-Hydroxy-2-oxoglutarate <=> Pyruvate + Glyoxalate (rxn00328, EC 4.1.3.16, 4.1.3.42)
- H2O + L-Serine O-sulfate => NH3 + Pyruvate + Sulfate + H+ (rxn00382, EC 4.3.1.10)
- H2O + NAD + Octopine <=> NADH + Pyruvate + L-Arginine + H+ (rxn00402, EC 1.5.1.11)
- H2O + NADP + N5-(L-1-Carboxyethyl)-L-ornithine <=> NADPH + Pyruvate + Ornithine + H+ (rxn00466, EC 1.5.1.24)
- H2O + L-Tryptophan <=> NH3 + Pyruvate + indol (rxn00473, EC 4.1.99.1)
- NAD + L-Lactate <=> NADH + Pyruvate + H+ (rxn00499, EC 1.1.1.27)
- NAD + D-Lactate <=> NADH + Pyruvate + H+ (rxn00500, EC 1.1.1.28)
- H2O + L-Tyrosine => NH3 + Pyruvate + Phenol (rxn00521, EC 4.1.99.2)
- H2O + L-Cysteine <=> NH3 + Pyruvate + H+ + H2S (rxn00566, EC 4.1.99.1, 4.4.1.1)
- H2O + NAD + beta-Alanopine <=> NADH + Pyruvate + H+ + beta-Alanine (rxn00655, EC 1.5.1.26)
- L-Alanine + 3-Oxopropanoate <=> Pyruvate + beta-Alanine (rxn00656, EC 2.6.1.18)
- NH3 + Chorismate => H2O + Pyruvate + H+ + Anthranilate (rxn00726, EC 4.1.3.27)
- L-Glutamine + Chorismate => Pyruvate + L-Glutamate + H+ + Anthranilate (rxn00727, EC 4.1.3.27)
- Phosphoenolpyruvate + Glycerone => Pyruvate + Glycerone-phosphate (rxn00745, EC 2.7.1.121)
- H2O + 3-Chloro-D-alanine <=> NH3 + Pyruvate + H+ (rxn00759, EC 4.5.1.2)
- 2-Dehydro-3-deoxy-D-galactonate 6-phosphate <=> Pyruvate + Glyceraldehyde3-phosphate (rxn00783, EC 4.1.2.21, 4.1.2.55)
- H2O + 3-Fumarylpyruvate => Pyruvate + H+ + Fumarate (rxn00801, EC 3.7.1.-, 3.7.1.20)
- 2-Oxoglutarate + D-Alanine <=> Pyruvate + D-Glutamate (rxn00849, EC 2.6.1.21)
- H2O + Cystathionine <=> NH3 + Pyruvate + Homocysteine (rxn00950, EC 4.4.1.8)
- Chorismate => Pyruvate + 4-Hydroxybenzoate (rxn00966, EC 4.1.3.40)
- 2,3-Dimethylmalate <=> Pyruvate + Propionate (rxn00987, EC 4.1.3.32)
- Oxaloacetate + L-Lactate <=> Pyruvate + L-Malate (rxn01054, EC 1.1.99.7)
- KDO <=> Pyruvate + D-Arabinose (rxn01151, EC 4.1.2.23)
- H2O + NADP + N-Methyl-L-alanine <=> NADPH + Pyruvate + H+ + Methanamine (rxn01158, EC 1.4.1.17)
- 4-Hydroxy-2-ketopimelate <=> Pyruvate + 4-Oxobutanoate (rxn01202, EC 4.1.2.-, 4.1.2.52)
- H2O + NAD + Tauropine <=> NADH + Pyruvate + H+ + Taurine (rxn01232, EC 1.5.1.23)
- 2-Dehydro-3-deoxy-D-pentonate <=> Pyruvate + Glycolaldehyde (rxn01306, EC 4.1.2.28)
- 2-dehydro-3-deoxy-L-arabinonate <=> Pyruvate + Glycolaldehyde (rxn01307, EC 4.1.2.18, 4.1.2.28)
- Neu5Ac <=> Pyruvate + N-Acetyl-D-mannosamine (rxn01322, EC 2.7.1.59, 4.1.3.3)
- 2-Dehydro-3-deoxy-L-rhamnonate <=> Pyruvate + L-Lactaldehyde (rxn01619, EC 4.1.2.-, 4.1.2.53)
- H2O + L-Cystine <=> NH3 + Pyruvate + Thiocysteine (rxn01735, EC 4.4.1.1, 4.4.1.8)
- 4-Methyl-5--2-hydroxyethyl-thiazole => Pyruvate + Glyceraldehyde3-phosphate (rxn01963)
- 5-Dehydro-4-deoxy-D-glucarate <=> Pyruvate + Tartronate semialdehyde (rxn01990, EC 4.1.2.20)
- Phosphoenolpyruvate [inside] + TRHL [outside] => Pyruvate [inside] + Trehalose 6-phosphate [inside] (rxn02005)
- H2O + Isochorismate => Pyruvate + 2,3-Dihydroxy-2,3-dihydrobenzoate (rxn02177, EC 3.3.2.1)
- TPP + ALCTT <=> Pyruvate + 2-Hydroxyethyl-ThPP (rxn02185, EC 2.2.1.6)
- 2-Dehydro-3-deoxy-D-fuconate <=> Pyruvate + D-Lactaldehyde (rxn02210, EC 4.1.2.18)
- HCN + Mercaptopyruvate <=> Pyruvate + H+ + Thiocyanate (rxn02230, EC 2.8.1.2)
- H2O + trans-2'-Carboxybenzalpyruvate <=> Pyruvate + o-Formylbenzoic acid (rxn02481, EC 4.1.2.34)
- H2O + NAD + (2S)-2-{[1-(R)-Carboxyethyl]amino}pentanoate <=> NADH + Pyruvate + H+ + L-Norvaline (rxn02650, EC 1.5.1.28)
- Acetone + Pyruvate oxime <=> Pyruvate + Acetoxime (rxn02691, EC 2.6.3.1)
- L-Alanine + 3-Oxo-2-methylpropanoate <=> Pyruvate + L-3-Amino-isobutyrate (rxn02925, EC 2.6.1.18)
- H2O + Selenocystathionine <=> NH3 + Pyruvate + Selenohomocysteine (rxn03379, EC 4.4.1.8)
- Isochorismate + Succinatesemialdehyde-thiamindiphosphateanion <=> Pyruvate + TPP + SHCHC (rxn03398)
- H2O + 2-Hydroxy-4-(2-oxo-1,3-dihydro-2H-inden-1-ylidene)but-2-enoic acid => Pyruvate + H+ + 1-Formyl-2-indanone (rxn03833)
- ADC => Pyruvate + H+ + ABEE (rxn03841, EC 4.1.3.38)
- 2-Keto-3-deoxy-6-phosphogluconate <=> Pyruvate + Glyceraldehyde3-phosphate (rxn03884, EC 4.1.2.-, 4.1.2.14)
- H2O + cis-4-(1'-Hydroxynaphth-2'-yl)-2-oxobut-3-enoate <=> Pyruvate + 1-Hydroxy-2-naphthaldehyde (rxn03920, EC 4.1.2.-)
- H2O + O2 + D-Alanine => NH3 + Pyruvate + H2O2 (rxn04092, EC 1.4.3.19, 1.4.3.3)
- Isochorismate => Pyruvate + SALC (rxn04454, EC 4.2.99.21)
- Chorismate => Pyruvate + SALC (rxn04455)
- 2-Oxoglutarate + H+ + Isochorismate => CO2 + Pyruvate + SHCHC (rxn04675, EC 2.5.1.64, 4.1.1.71)
- H2O + 2-Hydroxy-3-methylbenzalpyruvate <=> Pyruvate + 3-Methylsalicylaldehyde (rxn04722, EC 4.2.1.-)
- H2O + 2-Hydroxy-3-carboxybenzalpyruvate <=> Pyruvate + 3-Formylsalicylic acid (rxn04732, EC 4.2.1.-)
- H2O + 2-Hydroxy-4-hydroxymethylbenzalpyruvate <=> Pyruvate + 4-Hydroxymethylsalicylaldehyde (rxn04743, EC 4.2.1.-)
- D-Glucose [outside] + Phosphoenolpyruvate [inside] => Pyruvate [inside] + D-glucose-6-phosphate [inside] (rxn05226)
- Pyruvate [outside] + H+ [outside] <=> Pyruvate [inside] + H+ [inside] (rxn05469)
- Phosphoenolpyruvate [inside] + N-Acetyl-D-glucosamine [outside] <=> Pyruvate [inside] + N-Acetyl-D-glucosamine 6-phosphate [inside] (rxn05485)
- Phosphoenolpyruvate [inside] + Ursin [outside] => Pyruvate [inside] + Arbutin-6P [inside] (rxn05501)
- Phosphoenolpyruvate [inside] + CELB [outside] => Pyruvate [inside] + cellobiose 6-phoshate [inside] (rxn05518)
- Phosphoenolpyruvate [inside] + D-Fructose [outside] => Pyruvate [inside] + D-fructose-1-phosphate [inside] (rxn05560)
- Phosphoenolpyruvate [inside] + Dulcose [outside] <=> Pyruvate [inside] + Galactitol 1-phosphate [inside] (rxn05567)
- Phosphoenolpyruvate [inside] + GLUM [outside] <=> Pyruvate [inside] + D-Glucosamine phosphate [inside] (rxn05569)
- Phosphoenolpyruvate [inside] + Maltose [outside] => Pyruvate [inside] + maltose-6-phosphate [inside] (rxn05607)
- Phosphoenolpyruvate [inside] + D-Mannose [outside] => Pyruvate [inside] + D-mannose-6-phosphate [inside] (rxn05610)
- Phosphoenolpyruvate [inside] + D-Mannitol [outside] => Pyruvate [inside] + D-mannitol, 1-(dihydrogenphosphate) [inside] (rxn05617)
- Phosphoenolpyruvate [inside] + Salicin [outside] => Pyruvate [inside] + Salicin-6P [inside] (rxn05647)
- Phosphoenolpyruvate [inside] + Sucrose [outside] <=> Pyruvate [inside] + 6-Phosphosucrose [inside] (rxn05655)
- D-Lactate + A <=> Pyruvate + AH2 (rxn05804, EC 1.1.99.6)
- H2O + 3-Acylpyruvate <=> Pyruvate + Carboxylic acid (rxn05856, EC 3.7.1.5)
- H2O + 3-Chloro-D-alanine <=> NH3 + Pyruvate + H+ + Cl- (rxn05922, EC 4.5.1.2)
- CO2 + Acetyl-CoA + H+ + Reducedferredoxin <=> CoA + Pyruvate + Oxidizedferredoxin (rxn05938, EC 1.2.7.1)
- L-Alanine + 2-Oxo acid <=> Pyruvate + L-Amino acid (rxn05951, EC 2.6.1.12)
- H2O + (4S)-5-Hydroxy-2,4-dioxopentanoate => Pyruvate + H+ + Glycolate (rxn05974, EC 3.7.1.-)
- (2R,3S)-2,3-Dimethylmalate <=> Pyruvate + Propionate (rxn05988)
- Phosphoenolpyruvate + Protein histidine <=> Pyruvate + Protein N-pros-phosphohistidine (rxn06200, EC 2.7.3.9)
- H2O + S-Alkyl-L-cysteine <=> NH3 + Pyruvate + Alkyl thiol (rxn06282, EC 4.4.1.6)
- H2O + H+ + S-Aryl-L-cysteine <=> NH3 + Pyruvate + RSH (rxn06404, EC 4.4.1.13)
- 3-Sulfinopyruvate <=> Pyruvate + SO2 (rxn06801)
- 3-Sulfolactate => Pyruvate + Sulfite (rxn07449, EC 4.4.1.24)
- H2O + L-Cysteate => NH3 + Pyruvate + Sulfite (rxn07450, EC 4.4.1.25)
- H2O + (Z)-4-(2-Hydroxy-5-sulfonatophenyl)-2-oxo-3-butenoate => Pyruvate + 5-Sulfosalicylate (rxn07499)
- 2 H2O + 4-(3-Hydroxy-2-naphthyl)-2-oxobut-3-enoic acid => Pyruvate + 3 H+ + 3-Hydroxy-2-naphthoate (rxn07506)
- H2O + cis-2'-Carboxybenzalpyruvate <=> Pyruvate + o-Formylbenzoic acid (rxn07527, EC 4.1.2.34)
- Phosphoenolpyruvate [inside] + N-Acetyl-D-mannosamine [outside] <=> Pyruvate [inside] + N-Acetylmannosamine 6-phosphate [inside] (rxn08046)
- Phosphoenolpyruvate [inside] + N-Acetylmuramate [outside] => Pyruvate [inside] + MurNAc 6-phosphate [inside] (rxn08048)
- Pyridoxal phosphate + L-Alanine <=> Pyruvate + Pyridoxamine phosphate (rxn08103)
- L-Ascorbate [outside] + Phosphoenolpyruvate [inside] => Pyruvate [inside] + L-Ascorbate 6-phosphate [inside] (rxn08158)
- H2O + FAD + D-Alanine <=> NH3 + Pyruvate + FADH2 (rxn08291, EC 1.4.99.1)
- Phosphoenolpyruvate [inside] + D-Fructose [outside] => Pyruvate [inside] + D-fructose-6-phosphate [inside] (rxn08535)
- D-Lactate + Ubiquinone-8 => Pyruvate + Ubiquinol-8 (rxn08783, EC 1.1.-.-, 1.1.2.4)
- L-Lactate + Ubiquinone-8 => Pyruvate + Ubiquinol-8 (rxn08792, EC 1.1.2.3)
- L-Lactate + Menaquinone 8 <=> Pyruvate + Menaquinol 8 (rxn08793, EC 1.1.2.3)
- Phosphoenolpyruvate [inside] + alpha-Mannosylglycerate [outside] => Pyruvate [inside] + 2(alpha-D-Mannosyl-6-phosphate)-D-glycerate [inside] (rxn08882)
- Pyruvate [inside] <=> Pyruvate [outside] (rxn09218)
- Phosphoenolpyruvate [inside] + Sorbitol [outside] => Pyruvate [inside] + D-glucitol 6-phosphate [inside] (rxn09242)
- 2-Methylcitrate <=> Pyruvate + Succinate (rxn09402, EC 4.1.3.30)
- Glycine + H+ + L-Cysteine + ribose-5-phosphate + O-Acetyl-L-homoserine => 3 H2O + CO2 + NH3 + Pyruvate + Acetate + GABA + 4-Methyl-5--2-phosphoethyl-thiazole (rxn09630)
- Glycine + H+ + L-Cysteine + D-Xylulose5-phosphate + O-Acetyl-L-homoserine => 3 H2O + CO2 + NH3 + Pyruvate + Acetate + GABA + 4-Methyl-5--2-phosphoethyl-thiazole (rxn09631)
- 3 O2 + Pimelate => 2 H2O + Pyruvate + Oxaloacetate + H+ (rxn10008)
- H2O + sulfoethylcysteine <=> NH3 + Pyruvate + CoM (rxn10479)
- 4-Oxobutanoate + Isochorismate => Pyruvate + SHCHC (rxn10626)
- L-Tyrosine + L-Cysteine + 1-Deoxy-D-xylulose => H2O + CO2 + NH3 + Pyruvate + 2 H+ + 4-Methyl-5--2-hydroxyethyl-thiazole + 4-Hydroxy-benzylalcohol (rxn10816)
- Phosphoenolpyruvate [inside] + LACT [outside] => Pyruvate [inside] + Lactose-6-phosphate [inside] (rxn10865)
- H2O + NADP + Octopine <=> NADPH + Pyruvate + L-Arginine + H+ (rxn10869)
- D-Lactate + Menaquinone6 <=> Pyruvate + Menaquinol6 (rxn10900)
- Phosphoenolpyruvate + EI <=> Pyruvate + phosphate-EI (rxn11166)
- L-Glutamine + Chorismate => Pyruvate + L-Glutamate + H+ + ABEE (rxn11258)
- Phosphoenolpyruvate [inside] + SALC [outside] => Pyruvate [inside] + Salicin-6P [inside] (rxn11269)
- Phosphoenolpyruvate [inside] + Galactose [outside] => Pyruvate [inside] + 6-Phospho-D-galactose [inside] (rxn11342)
- H+ + 3-Sulfinopyruvate <=> Pyruvate + Sulfur dioxide (rxn11629)
- 2-Succinyl-5-enolpyruvyl-6-hydroxy-3-cyclohexene-1-carboxylate => Pyruvate + SHCHC (rxn11703, EC 4.2.99.20)
- H2O + 3-Phosphonopyruvate => Phosphate + Pyruvate + H+ (rxn11734, EC 3.11.1.3)
- H2O + S-(Indolylmethylthiohydroximoyl)-L-cysteine => NH3 + Pyruvate + H+ + Indolylmethylthiohydroximate (rxn12019, EC 4.4.1.-)
- L-Lactate + Q <=> Pyruvate + QH2 (rxn12294)
- 4-oxalcitromalate <=> Pyruvate + Oxaloacetate (rxn12707, EC 4.1.3.17)
- 2 Cytochrome c3+ + Lactate <=> Pyruvate + 2 Cytochrome c2+ (rxn12893)
- 2 H+ [inside] + 2 Cytochrome c3+ [outside] + D-Lactate [inside] <=> Pyruvate [inside] + 2 H+ [outside] + 2 Cytochrome c2+ [outside] (rxn13246)
- Pyruvate [outside] + D-Lactate [inside] <=> Pyruvate [inside] + D-Lactate [outside] (rxn13247)
- 2 H+ [inside] + 2 Cytochrome c3+ [outside] + L-Lactate [inside] <=> Pyruvate [inside] + 2 H+ [outside] + 2 Cytochrome c2+ [outside] (rxn13333)
- D-Lactate + Menaquinone 7 <=> Pyruvate + mql7 (rxn13717, EC 1.1.2.4)
- D-Lactate + methylmenaquinone 7 <=> Pyruvate + methymenaquinol 7 (rxn13718, EC 1.1.2.4)
- L-Lactate + Menaquinone 7 <=> Pyruvate + mql7 (rxn13719, EC 1.1.2.3)
- L-Lactate + methylmenaquinone 7 <=> Pyruvate + methymenaquinol 7 (rxn13720, EC 1.1.2.3)
- H2O + 2-amino-2-deoxyisochorismic acid => Pyruvate + trans-2,3-dihydro-3-hydroxyanthranilic acid (rxn13823, EC 3.3.2.15)
- L-Lactate + Q <=> Pyruvate + Ubiquinol-8 (rxn13848)
- CO2 + Acetyl-CoA + H+ + 2 Reducedferredoxin <=> CoA + Pyruvate + 2 Oxidizedferredoxin (rxn13974, EC 1.2.7.-, 1.2.7.1)
- H2O + S-Alkyl-thiohydroximate <=> NH3 + Pyruvate + Thiohydroximate (rxn13991, EC 4.4.1.-)
- H2O + S-(Phenylacetothiohydroximoyl)-L-cysteine => NH3 + Pyruvate + H+ + Phenylthioacetohydroximate (rxn14068, EC 4.4.1.-)
- H2O + S-(Hydroxyphenylacetothiohydroximoyl)-L-cysteine => NH3 + Pyruvate + H+ + p-Hydroxyphenylacetothiohydroximate (rxn14130, EC 4.4.1.-)
- H2O + Dehydroalanine => NH3 + Pyruvate (rxn14245, EC 4.3.1.17)
- H2O + S-(4-Methylthiobutylthiohydroximoyl)-L-cysteine => NH3 + Pyruvate + H+ + 4-Methylthiobutylthiohydroximate (rxn14339, EC 4.4.1.-)
- H2O + H+ + L-2,3-Diaminopropionate <=> 2 NH3 + Pyruvate (rxn15019, EC 4.3.1.15)
- D-Lactate + 2 Ferricytochrome c-553 <=> Pyruvate + 2 Ferrocytochrome c-553 (rxn15020, EC 1.1.2.5)
- D-4-Hydroxy-2-oxoglutarate <=> Pyruvate + Glyoxalate (rxn15044, EC 4.1.1.3, 4.1.2.14)
- H2O + L-Cystathionine <=> NH3 + Pyruvate + Homocysteine (rxn15166, EC 4.4.1.8)
- N-Acetyl-alpha-neuraminate <=> Pyruvate + N-Acetyl-D-mannosamine (rxn15266, EC 4.1.3.3)
- N-Acetyl-beta-neuraminate <=> Pyruvate + N-Acetyl-D-mannosamine (rxn15267, EC 4.1.3.3)
- TPP + (S)-2-Acetolactate <=> Pyruvate + 2-Hydroxyethyl-ThPP (rxn15491, EC 2.2.1.6)
- H2O + 3-Sulfinopyruvate => Pyruvate + Sulfite (rxn15497)
- (S)-3-Sulfolactate => Pyruvate + Sulfite (rxn15695, EC 4.4.1.24)
- (2R)-3-Sulfolactate => Pyruvate + Sulfite (rxn15696, EC 4.4.1.24)
- 2 H2O + (Z)-4-(2-Hydroxy-5-sulfonatophenyl)-2-oxo-3-butenoate => Pyruvate + 3 H+ + 5-Sulfosalicylate (rxn15698)
- 2-keto-3-deoxygluconate <=> Pyruvate + D-Glyceraldehyde (rxn15750, EC 4.1.2.-, 4.1.2.51)
- CO2 + Pyruvophenone => Pyruvate + Benzoate (rxn15955)
- H2O + cis,cis-2,4-Dihydroxy-5-methyl-6-oxo-2,4-hexadienoate => Pyruvate + H+ + (S)-Methylmalonate semialdehyde (rxn16100, EC 3.7.1.-)
- H2O + Se-Methylselenocysteine <=> NH3 + Pyruvate + Methaneselenol (rxn16207, EC 4.4.1.16)
- D-Lactate + 2 Oxidized-cytochromes-c553 <=> Pyruvate + 2 H+ + 2 Reduced-cytochromes-c553 (rxn16894, EC 1.1.2.5)
- Phosphoenolpyruvate + Protein-Histidines <=> Pyruvate + H+ + Protein-3-phospho-L-histidines (rxn17700, EC 2.7.3.9)
- KDO <=> Pyruvate + D-ARABINOSE (rxn18928, EC 4.1.2.23)
- CPD-187 <=> 2 Pyruvate (rxn18929, EC 4.1.3.17)
- (D)-4-hydroxy-4-methyl-2-oxoglutarate <=> 2 Pyruvate (rxn18930, EC 4.1.3.17)
- H2O + H+ + 23-Diaminopropanoate <=> 2 NH3 + Pyruvate (rxn18960, EC 4.3.1.15)
- Neu5Ac <=> Pyruvate + N-acetyl-beta-D-mannosamine (rxn19038, EC 4.1.3.3)
- H2O + 3-Acyl-pyruvates <=> Pyruvate + Carboxylates (rxn19070, EC 3.7.1.5)
- L-Alanine + 2-Oxo-carboxylates <=> Pyruvate + L-Amino-Acids (rxn19081, EC 2.6.1.12)
- H2O + S-Substituted-L-Cysteines <=> NH3 + Pyruvate + Thiols (rxn19349, EC 4.4.1.13)
- H2O + Cystine <=> NH3 + Pyruvate + Thiocysteine (rxn19350, EC 4.4.1.-, 4.4.1.35)
- D-Lactate + Acceptor <=> Pyruvate + Donor-H2 (rxn19363, EC 1.1.99.6)
- D-Lactate + 2 Cytochromes-C-Oxidized <=> Pyruvate + 2 H+ + 2 Cytochromes-C-Reduced (rxn19372, EC 1.1.2.4)
- H2O + Octopine + Acceptor <=> Pyruvate + L-Arginine + Donor-H2 (rxn19376, EC 1.5.1.11)
- H2O + D-Alanine + ETR-Quinones <=> NH3 + Pyruvate + ETR-Quinols (rxn19385, EC 1.4.5.-)
- D-Lactate + ETR-Quinones <=> Pyruvate + ETR-Quinols (rxn19575, EC 1.1.-.-)
- L-Lactate + 2 Cytochromes-C-Oxidized <=> Pyruvate + 2 H+ + 2 Cytochromes-C-Reduced (rxn20010, EC 1.1.2.3)
- L-Lactate + Acceptor <=> Pyruvate + Donor-H2 (rxn20011)
- Acetone + pyruvic oxime <=> Pyruvate + Acetoxime (rxn20497, EC 2.6.3.1)
- H2O + Maleylpyruvate => Pyruvate + H+ + Maleate (rxn20920, EC 3.7.1.23)
- L-Alanine + Glycerone-phosphate <=> Pyruvate + serinol phosphate (rxn21621, EC 2.6.1.-, 2.6.1.M7)
- 2-keto-3-deoxy-L-galactonate <=> Pyruvate + L-Glycerose (rxn21750, EC 4.1.2.54)
- H2O + S-benzyl-L-cysteine sulfoxide <=> NH3 + Pyruvate + PMSA (rxn21911)
- H2O + L-2,4-diketo-3-deoxyrhamnonate => Pyruvate + H+ + L-Lactate (rxn22386)
- Phosphoenolpyruvate [inside] + 2-amino-4-O-(2-amino-2-deoxy-beta-D-glucopyranosyl)-2-deoxy-beta-D-glucopyranose [outside] <=> Pyruvate [inside] + beta-D-glucosaminyl-(1->4)-beta-D-glucosamine-6-phosphate [inside] (rxn23061)
- H2O + (E)-S-(1-butenyl) cysteine S-oxide <=> NH3 + Pyruvate + 1-butenesulfenate (rxn23062, EC 4.4.1.-)
- Phosphoenolpyruvate [inside] + N-Acetyl-beta-D-glucosamine [outside] => Pyruvate [inside] + N-Acetyl-D-glucosamine 6-phosphate [inside] (rxn23065)
- (R)-citramalyl-CoA <=> Pyruvate + Acetyl-CoA (rxn23485, EC 4.1.3.-, 4.1.3.46)
- H2O + Maleylpyruvate => Pyruvate + H+ + Fumarate (rxn23629, EC 3.7.1.-)
- O2 + pyruvic oxime => Pyruvate + Nitrite (rxn23854)
- H2O + S-(4-methylthiobutylhydroximoyl)-L-cysteine => NH3 + Pyruvate + H+ + 4-Methylthiobutylthiohydroximate (rxn24582, EC 4.4.1.-)
- H2O + cis,cis-2,4-Dihydroxy-5-methyl-6-oxo-2,4-hexadienoate => Pyruvate + H+ + 3-Oxo-2-methylpropanoate (rxn25171)
- 2 H+ + 2-oxo-4-hydroxyhexanoate <=> Pyruvate + Propanal (rxn25190)
- H2O + PRENSCO <=> NH3 + Pyruvate + 1-propenylsulfenate (rxn25225, EC 4.4.1.4)
- H2O + 3-(ethylsulfinyl)-L-alanine <=> NH3 + Pyruvate + ethylsulfenate (rxn25230, EC 4.4.1.4)
- L-Alanine + 2-methylene-alpha-oxocyclopropanepropanoic acid <=> Pyruvate + L-Hypoglycin (rxn25419, EC 2.6.1.-)
- Phosphoenolpyruvate [inside] + N-Acetylmuramate [outside] => Pyruvate [inside] + N-Acetyl-beta-muramate 6-phosphate [inside] (rxn25991)
- CO2 + Acetate + 2 H+ + 2 e- <=> H2O + Pyruvate (rxn26393)
- H+ + Mercaptopyruvate <=> Pyruvate + H2S (rxn26463)
- H2O + S-5-methylthiopentylhydroximoyl-L-cysteine => NH3 + Pyruvate + H+ + 5-methylthiopentylhydroximate (rxn27041, EC 4.4.1.-)
- H2O + S-6-methylthiohexylhydroximoyl-L-cysteine => NH3 + Pyruvate + H+ + 6-methylthiohexylhydroximate (rxn27042, EC 4.4.1.-)
- H2O + S-7-methylthioheptylhydroximoyl-L-cysteine => NH3 + Pyruvate + H+ + 7-methylthioheptylhydroximate (rxn27043, EC 4.4.1.-)
- H2O + S-8-methylthiooctylhydroximoyl-L-cysteine => NH3 + Pyruvate + H+ + 8-methylthiooctylhydroximate (rxn27044, EC 4.4.1.-)
- H2O + S-9-methylthiononylhydroximoyl-L-cysteine => NH3 + Pyruvate + H+ + 9-methylthiononylhydroximate (rxn27045, EC 4.4.1.-)
- H2O + S-Alkyl-L-Cysteines <=> NH3 + Pyruvate + Alkyl-Thiols (rxn27095, EC 4.4.1.6)
- Phosphoenolpyruvate [inside] + Chitobiose [outside] => Pyruvate [inside] + chitobiose-6-phosphate [inside] (rxn27342)
- Phosphoenolpyruvate [inside] + beta-D-Glucose [outside] => Pyruvate [inside] + beta-D-Glucose 6-phosphate [inside] (rxn27344)
- Phosphoenolpyruvate + PTSI-MONOMER <=> Pyruvate + PTSI-PHOSPHORYLATED (rxn28784)
- Phosphoenolpyruvate [inside] + beta-Cellobiose [outside] => Pyruvate [inside] + cellobiose 6-phoshate [inside] (rxn29063)
- Phosphoenolpyruvate [inside] + D-Fructose [outside] <=> Pyruvate [inside] + beta-D-Fructose 6-phosphate [inside] (rxn29066)
- Phosphoenolpyruvate [inside] + MANNOSE [outside] => Pyruvate [inside] + D-mannose-6-phosphate [inside] (rxn29069)
- Phosphoenolpyruvate [inside] + N-acetyl-beta-D-mannosamine [outside] <=> Pyruvate [inside] + N-Acetylmannosamine 6-phosphate [inside] (rxn29181)
- H2O + Isochorismate <=> Pyruvate + 2,3-Dihydro-2,3-dihydroxybenzoate (rxn30034, EC 3.3.2.1)
- Oxaloacetate [inside] + H+ [outside] + 2 Na+ [inside] <=> CO2 [inside] + Pyruvate [inside] + 2 Na+ [outside] (rxn30509)
- D-Lactate + 2 Cytochromes-C <=> Pyruvate + 2 Cytochromes-C-Reduced (rxn30647)
- D-Cysteine => NH3 + Pyruvate + H2S (rxn30651)
- Dihydrodipicolinate => Pyruvate + L-Aspartate4-semialdehyde (rxn30653)
- 2-Oxoglutarate + H+ + Isochorismate => CO2 + Pyruvate + (1S,6R)-2-succinyl-6-hydroxy-2,4-cyclohexadiene-1-carboxylate (rxn31310, EC 2.5.1.64)
- CO2 + Acetaldehyde => ADP + Pyruvate (rxn31646, EC 4.1.1.1)
- D-Lactate + 2 Cytochromes-C-Oxidized <=> Pyruvate + 2 H+ + 2 Cytochrome c2+ (rxn32368, EC 1.1.2.4)
- NAD + Lactate <=> NADH + Pyruvate + H+ (rxn32805, EC 1.1.1.27)
- H2O + Selenocystathionine <=> NH3 + Pyruvate + Selenohomocysteine (rxn33072, EC 4.4.1.8)
- H2O + NADP + N-methyl-beta-alanine <=> NADPH + Pyruvate + H+ + Methanamine (rxn33408, EC 1.4.1.17)
- ADP + Oxaloacetate => ATP + Pyruvate + H2CO3 (rxn33850, EC 6.4.1.1)
- Glyoxalate + Alanine <=> Pyruvate + Glycine (rxn33941, EC 2.6.1.44)
- H2O + Cystathionine <=> NH3 + Pyruvate + Homocysteine (rxn33983, EC 4.4.1.8)
- PRPP + Chorismate + Glutamine => PPi + Pyruvate + L-Glutamate + H+ + N-5-phosphoribosyl-anthranilate (rxn33991, EC 2.4.2.18, 4.1.3.27)
- Phosphoenolpyruvate [inside] + Extracellular Glucose [outside] <=> Pyruvate [inside] + D-glucose-6-phosphate [inside] (rxn34069)
- Pyruvate [inside] + Mitochindrial Hydroxide [outside] <=> H2O [inside] + Pyruvate [outside] (rxn34094)
- DL-Serine => NH3 + Pyruvate (rxn35580, EC 4.3.1.15)
- H2O + NADP + D-Lactaldehyde => NADPH + Pyruvate + 4 H+ (rxn36501, EC 1.2.1.5)
- H2O + NAD + D-Lactaldehyde => NADH + Pyruvate + 4 H+ (rxn36502, EC 1.2.1.5)
- H2O + NADP + L-Lactaldehyde => NADPH + Pyruvate + 4 H+ (rxn36653, EC 1.2.1.5)
- H2O + NAD + L-Lactaldehyde => NADH + Pyruvate + 4 H+ (rxn36654, EC 1.2.1.5)
- H2O + D-Alanine + Vitamin K1 <=> NH3 + Pyruvate + Phytonadiol (rxn36671, EC 1.4.5.-)
- H2O + D-Alanine + 2-Demethylmenaquinone 8 <=> NH3 + Pyruvate + 2-Demethylmenaquinol 8 (rxn36672, EC 1.4.5.-)
- H2O + D-Alanine + Ubiquinone-8 => NH3 + Pyruvate + Ubiquinol-8 (rxn36673, EC 1.4.5.-)
- H2O + D-Alanine + Ubiquinone-9 => NH3 + Pyruvate + ubiquinol(9) (rxn36674, EC 1.4.5.-)
- H2O + D-Alanine + Ubidecarenone => NH3 + Pyruvate + ubiquinol(10) (rxn36675, EC 1.4.5.-)
- D-Lactate + Vitamin K1 <=> Pyruvate + Phytonadiol (rxn36705, EC 1.1.-.-)
- D-Lactate + 2-Demethylmenaquinone 8 <=> Pyruvate + 2-Demethylmenaquinol 8 (rxn36706, EC 1.1.-.-)
- D-Lactate + Ubiquinone-9 => Pyruvate + ubiquinol(9) (rxn36707, EC 1.1.-.-)
- D-Lactate + Ubidecarenone => Pyruvate + ubiquinol(10) (rxn36708, EC 1.1.-.-)
- Phosphoenolpyruvate [inside] + beta-D-Fructose [outside] => Pyruvate [inside] + D-fructose-1-phosphate [inside] (rxn37577)
- Phosphoenolpyruvate [inside] + beta-D-Fructose [outside] => Pyruvate [inside] + beta-D-Fructose 6-phosphate [inside] (rxn37578)